Pathway figure: Alternative Th network
Paper: A method for the generation of standardized qualitative dynamical systems of regulatory networks. Luis Mendoza, et al. Theor Biol Med Model. 2006;3:13-13. PMC1440308, F7
Possible Homo sapiens genes, matched automatically to the figure's text: CD4, ITK, IL4R, TRAF6, STAT6, GATA3, ATF2, STAT4

Caption: Alternative Th network. T helper pathway published in [71], reinterpreted as a signaling network.
